Pathway figure: GAi3 signaling is associated with sexual dimorphic expression of the clock-controlled output gene Dbp in murine liver
Paper: Gαi3 signaling is associated with sexual dimorphic expression of the clock-controlled output gene Dbp in murine liver. Madhurendra Singh, et al. Oncotarget. 2018 Jul 13;9(54):30213-30224. PMC6084400, Figure 5
Possible Mus musculus genes, matched automatically to the figure's text: Cry1, Dbp, Cyp3a11

Caption: In females, loss of Gαi3 leads presumably via desinhibition of adenylyl cyclase and hence increased pSer133-CREB levels to a phase-advanced and increased expression of DBP in the liver, concomitant with an increase in transcript levels of Cyp3a11, a putative DBP target gene. In Gαi3-/- males, this signalling pathway may be less active provided that an increased CRY1 expression (as indicated in Figure ) results in a stronger inhibitory role of CRY1 on cAMP levels (via Gs inhibition) []. B: BMAL1; C: CLOCK; CRE: cAMP responsive element; CREB, cAMP response element binding protein; CRY1, cryptochrome circadian clock 1; Cyp3a11: cytochrome P450, family 3, subfamily a, polypeptide 11; DBP: albumin D-box binding protein; PKA: protein kinase A; Gi3 and Gs: heterotrimeric guanine nucleotide binding proteins which upon activation cause a decrease or increase in intracellular cAMP levels, respectively.
